Organism: Homo sapiens

Complexes listed under this subunit:
HT_SC_Cluster134: GPAA1, [this subunit], PIGT, PIGS [Compleat]
GAA1-GPI8-PIGT-PIG-PIGS complex: GPAA1, [this subunit], PIGT, PIGS, PIGU [CORUM, Compleat, ComplexPortal, Havugimana2012, KEGG-MEDICUS, PDB, hu.MAP, hu.MAP2; PMID 12802054, 15075373, 14660601, 14755292, 32156170; PDB:7w72, PDB:7wld]

Subunit: PIGK